# DDB1
Organism: Homo sapiens
Modification: ubiquitination
Protein name: DNA damage-binding protein 1

Substrates and sites (the sources may list a subunit or partner of the modifying enzyme):
CRTC2: Lys212 [SIGNOR; PMID 17805301]; Lys629 [SIGNOR; PMID 17805301]